Organism: Streptococcus pyogenes serotype M28 (strain MGAS6180)

Member: Bifunctional protein GlmU, gene glmU (M28_Spy0351), UniProt Q48UZ1, EC 2.7.7.23, 2.3.1.157
  alpha-D-glucosamine 1-phosphate + acetyl-CoA = N-acetyl-alpha-D-glucosamine 1-phosphate + CoA + H(+) [RHEA:13725]
  N-acetyl-alpha-D-glucosamine 1-phosphate + UTP + H(+) = UDP-N-acetyl-alpha-D-glucosamine + diphosphate [RHEA:13509]
  Cofactors: Mg(2+)
  Location: Cytoplasm
  Function: Catalyzes the last two sequential reactions in the de novo biosynthetic pathway for UDP-N-acetylglucosamine (UDP-GlcNAc). The C-terminal domain catalyzes the transfer of acetyl group from acetyl coenzyme A to glucosamine-1-phosphate (GlcN-1-P) to produce N-acetylglucosamine-1-phosphate (GlcNAc-1-P), which is converted into UDP-GlcNAc by the transfer of uridine 5-monophosphate (from uridine 5-triphosphate), a reaction catalyzed by the N-terminal domain.
  Evidence for the pathway: by sequence model

Pathway: LPS lipid A biosynthesis (bacterial outer membrane biogenesis) in Streptococcus pyogenes serotype M28 (strain MGAS6180).
